Caption: Schematic overview of phosphopeptide enrichment from the eyespot fraction of C. reinhardtii for LC-ESI-MS analysis. Details are described in “Materials and Methods.” Nano-LC-ESI-MS (MS2 and MS3) analysis was carried out in a mass spectrometer with a linear ion trap that permits the acquisition of data-dependent neutral loss (Finnigan LTQ; Thermo Electron).
Paper: The Phosphoproteome of a Chlamydomonas reinhardtii Eyespot Fraction Includes Key Proteins of the Light Signaling Pathway. Volker Wagner, et al. Plant Physiol. 2008 Feb;146(2):772-788. PMC2245826, F2
Pathway figure: Schematic overview of phosphopeptide enrichment from the eyespot fraction of C
